Reaction: ATP:carbamate phosphotransferase
KEGG reaction R00150

Equation
ATP + Ammonia + HCO3- <=> ADP + Carbamoyl phosphate + H2O

Compounds
- H2O (C00001, H2O)
- ATP (C00002, C10H16N5O13P3)
- ADP (C00008, C10H15N5O10P2)
- Ammonia (C00014, NH3)
- Carbamoyl phosphate (C00169, CH4NO5P)
- HCO3- (C00288, HCO3)

Substrate-product pairs
- ATP / ADP (RC00002)
- Ammonia / Carbamoyl phosphate (RC02804)

Pathways
- Arginine biosynthesis (map00220)
- Purine metabolism (map00230)
- Metabolic pathways (map01100)
- Biosynthesis of secondary metabolites (map01110)
- Microbial metabolism in diverse environments (map01120)
- Carbon metabolism (map01200)

Enzymes
- carbamate kinase (EC 2.7.2.2)

Orthologs
- carbamate kinase (arcC, K00926): E. coli yahI, ybcF, yqeA

Comment
- two-step reaction (see R01395+R12185)

Cross-references
- RHEA: 10155
